Relations of Homo sapiens OR8B8 in Comparative Toxicogenomics Database, through Pathway Commons
Gene-to-gene relations here were derived automatically, often by joining two papers through a shared chemical. They need not mean that one gene acts on the other.

OR8B8 has its expression controlled by INS [PMID 28628672].
OR8B8 is affected by 17beta-estradiol [PMID 20823114]; 3-isobutyl-1-methyl-7H-xanthine [PMID 28628672]; 5-azacytidine [PMID 20823114]; CGP 52608 [PMID 28238834]; Resveratrol [PMID 23557933]; all-trans-retinoic acid [PMID 23724009]; benzo[a]pyrene [PMID 27901495]; benzo[e]pyrene [PMID 30157460]; bisphenol A [PMID 28628672]; bucladesine [PMID 20823114]; cadmium atom [PMID 31738976]; crocidolite asbestos [PMID 17331233]; dexamethasone [PMID 28628672]; folic acid [PMID 21867686]; indometacin [PMID 28628672]; medroxyprogesterone acetate [PMID 20823114]; methapyrilene [PMID 30157460].
OR8B8 is in a complex with RORA.